Variant: CAMK2B mutation
KEGG variant 816v1, Homo sapiens
Type: Gain of function
Gene: CAMK2B  calcium/calmodulin-dependent protein kinase type II subunit beta isoform 1

## Variations
* mutations; OmimVar: 607707

## Networks
* Calcium signaling (nt06528)
* Cytoskeleton in neurons (nt06541)

## Diseases
* Autosomal dominant intellectual developmental disorder (H00773)

## References
* Akita T et al. De novo variants in CAMK2A and CAMK2B cause neurodevelopmental disorders. Ann Clin Transl Neurol 5:280-296 (2018) doi:10.1002/acn3.528
